A glycan

Properties:
- Mass: 1070.8
- Composition: (GlcNAc)2 (Man)3 (P)2

This glycan is (GlcNAc)2 (Man)3 (P)2.
KEGG glycan G12228

Cross-references:
- CCSD
- GlyTouCan: G43547MI
- JCGGDB: JCGG-STR026209
